Methionine
organism not stated, Comparative Toxicogenomics Database, MeSH D008715

Interactions in context:
- Methionine affects the reaction [[cupric chloride co-treated with Hydrogen Peroxide] results in increased oxidation of APP protein modified form] (PMID 15635660)
- Methionine affects the reaction [[cuprous chloride co-treated with Hydrogen Peroxide] results in increased oxidation of APP protein modified form] (PMID 15635660)
- Methionine promotes the reaction [[cupric chloride co-treated with Hydrogen Peroxide] promotes the reaction [APP protein modified form binds to APP protein modified form]] (PMID 15635660)
- [[BHMT protein results in increased metabolism of Betaine] co-treated with [BHMT protein results in increased metabolism of Homocysteine]] results in increased chemical synthesis of Methionine (PMID 23665415)
- MAPK14 promotes the reaction [MAPK1 results in increased susceptibility to [Methionine deficiency co-treated with Cysteine deficiency co-treated with Cadmium Chloride]] (PMID 11709198)
- MAPK1 results in increased susceptibility to [Methionine deficiency co-treated with Cysteine deficiency co-treated with Cadmium Chloride] (PMID 11709198)
- MAPK8 promotes the reaction [MAPK1 results in increased susceptibility to [Methionine deficiency co-treated with Cysteine deficiency co-treated with Cadmium Chloride]] (PMID 11709198)
- MAPK14 promotes the reaction [MAPK3 results in increased susceptibility to [Methionine deficiency co-treated with Cysteine deficiency co-treated with Cadmium Chloride]] (PMID 11709198)
- MAPK14 results in increased susceptibility to [Methionine deficiency co-treated with Cysteine deficiency co-treated with Cadmium Chloride] (PMID 11709198)
- MAPK3 results in increased susceptibility to [Methionine deficiency co-treated with Cysteine deficiency co-treated with Cadmium Chloride] (PMID 11709198)
- MAPK8 promotes the reaction [MAPK3 results in increased susceptibility to [Methionine deficiency co-treated with Cysteine deficiency co-treated with Cadmium Chloride]] (PMID 11709198)
- MAPK8 results in increased susceptibility to [Methionine deficiency co-treated with Cysteine deficiency co-treated with Cadmium Chloride] (PMID 11709198)
- MAT1A protein results in increased metabolism of Methionine (PMID 23665415)
- [MAT1A protein results in increased metabolism of Methionine] which results in increased chemical synthesis of S-Adenosylmethionine (PMID 23665415)
- MSRA protein results in increased chemical synthesis of Methionine (PMID 19085252)
- [MTHFR protein results in increased methylation of Homocysteine] which results in increased chemical synthesis of Methionine (PMID 18234410)
- [MTR protein results in increased methylation of Homocysteine] which results in increased chemical synthesis of Methionine (PMID 23665415)
- Methionine inhibits the reaction [[Hydrogen Peroxide co-treated with Ferrous Compounds] results in increased oxidation of PTH protein] (PMID 19455640)
- Methionine inhibits the reaction [Hydrogen Peroxide results in increased oxidation of PTH protein] (PMID 19455640)

Effects on cell and tissue processes:
- MAPK8 protein mutant form inhibits the reaction [Methionine deficiency results in increased apoptotic process], in Prostate, Cell Line, Tumor (PMID 11880182)
- MAPK8 protein promotes the reaction [Methionine deficiency results in increased apoptotic process], in Prostate, Cell Line, Tumor (PMID 11880182)
- Methionine results in increased DNA methylation (PMID 16702343)
